UDP-N-acetylmuramoyl-L-alanyl-gamma-D-glutamyl-L-lysine (cpd03490) in ModelSEED biochemistry

formula C34H52N7O24P2, charge -3, mass 1004.0; SMILES CC(=O)N[C@H]1[C@@H](OP(=O)([O-])OP(=O)([O-])OC[C@H]2O[C@@H](n3ccc(=O)[nH]c3=O)[C@H](O)[C@@H]2O)O[C@H](CO)[C@@H](O)[C@@H]1O[C@H](C)C(=O)N[C@@H](C)C(=O)N[C@H](CCC(=O)N[C@@H](CCCC[NH3+])C(=O)[O-])C(=O)[O-]; InChIKey WXBLSQNZKMJACT-BYEZXYKXSA-K

Synonyms: UDP-N-acetyl-alpha-D-muramoyl-L-alanyl-gamma-D-glutamyl-L-lysine; UDP-N-acetylmuramoyl-L-alanyl-D-glutamyl-L-lysine

KEGG C05892; MetaCyc CPD-209; ChEBI 83903; BiGG uAgl, uGgl

Formed in:
- ATP + L-Lysine + UDP-N-acetylmuramoyl-L-alanyl-D-glutamate <=> ADP + Phosphate + H+ + UDP-N-acetylmuramoyl-L-alanyl-gamma-D-glutamyl-L-lysine (rxn02010, EC 6.3.2.7)
Consumed in:
- ATP + Ala-Ala + UDP-N-acetylmuramoyl-L-alanyl-gamma-D-glutamyl-L-lysine <=> ADP + Phosphate + H+ + UDPMurAc(oyl-L-Ala-D-gamma-Glu-L-Lys-D-Ala-D-Ala) (rxn03141, EC 6.3.2.10)